Category: Normal lung
Organism: Homo sapiens
Source: UniProt tissue, tissue

Members (8):
1. BUD23, CACNA2D2, DEXI, FLT1, NBL1, SCUBE3, TCIM, TLCD3A